Pathway figure: INTERFERON-ALPHA MEDIATES THE DEVELOPMENT OF AUTOIMMUNITY BOTH BY DIRECT TISSUE TOXICITY AND THROUGH IMMUNE-CELL RECRUITMENT MECHANISMS
Paper: INTERFERON-ALPHA MEDIATES THE DEVELOPMENT OF AUTOIMMUNITY BOTH BY DIRECT TISSUE TOXICITY AND THROUGH IMMUNE-CELL RECRUITMENT MECHANISMS. Nagako Akeno, et al. J Immunol. ;186(8):4693-4706. PMC3106338, Figure 10
Text mining of the figure suggests these Homo sapiens genes: CXCL10, APC, TRIM21, TG, TSHR, OAS1

Caption: The effects of IFNα involve at least two primary processes: (1) The first pathway involves the induction and release of cytokines/chemokines that mediate the recruitment of immune cells that induce autoimmune cell death. This, “bystander mechanism” can lead to the activation of resident T-cells within the thyroid intiating an autoimmune response. The induction of Granzyme B in the thyroids from TG mice strongly suggested the activation of this well-described pathway of immune mediated cell death, which can trigger thyroiditis. This process could be augmented in genetically susceptible individuals. Indeed, backcrossing the TG animals to the CBA/J thyroiditis-susceptible strain worsened the phenotype suggesting genetic augmentation of this mechanism. (2) The second pathway involves a direct toxic action of IFNα on thyroid cells. The observation of thyroid cell death in vitro and in vivo in the high expressing lines strongly suggested direct thyroid toxicity independent of the recruitment of the peripheral immune system. The thyroid specific effects we observed, upregulation of thyroid antigens, antigen presentation pathways, and innate immune response pathways, coupled with induction of thyroid cell-death by IFNα could lead to a T-cell response to the thyroid and development of thyroid autoimmunity.
